cfl1 (ZFIN:ZDB-GENE-030131-215)
GO-CAM causal activity model. Organism: Danio rerio.

Annotated activities:
- cfl1 acts causally upstream of or within cell-cell adhesion involved in gastrulation [PMID 21203473]
- cfl1 acts causally upstream of or within plasma membrane bounded cell projection organization [PMID 21203473]
- cfl1 acts causally upstream of or within epiboly involved in gastrulation with mouth forming second [PMID 21203473]
- cfl1 acts causally upstream of or within determination of heart left/right asymmetry [PMID 26704451]
- cfl1 acts causally upstream of or within cilium assembly [PMID 26704451]
- cfl1 acts causally upstream of or within actin filament organization [PMID 21203473]